RHEA:63432: 1,2,3-tri-(5Z,8Z,11Z,14Z-eicosatetraenoyl)-glycerol + H2O = 1,2-di-(5Z,8Z,11Z,14Z-eicosatetraenoyl)-glycerol + (5Z,8Z,11Z,14Z)-eicosatetraenoate + H(+)

Participants:
- 1,2,3-tri-(5Z,8Z,11Z,14Z-eicosatetraenoyl)-glycerol [triarachidonin]: CHEBI:147308; formula C63H98O6, charge 0; SMILES CCCCC/C=C\C/C=C\C/C=C\C/C=C\CCCC(=O)OCC(COC(=O)CCC/C=C\C/C=C\C/C=C\C/C=C\CCCCC)OC(=O)CCC/C=C\C/C=C\C/C=C\C/C=C\CCCCC
- H2O [water]: CHEBI:15377; formula H2O, charge 0; SMILES O
- 1,2-di-(5Z,8Z,11Z,14Z-eicosatetraenoyl)-glycerol [1,2-diarachidonoylglycerol]: CHEBI:228166; formula C43H68O5, charge 0; SMILES CCCCC/C=C\C/C=C\C/C=C\C/C=C\CCCC(=O)OCC(CO)OC(=O)CCC/C=C\C/C=C\C/C=C\C/C=C\CCCCC
- (5Z,8Z,11Z,14Z)-eicosatetraenoate [arachidonate]: CHEBI:32395; formula C20H31O2, charge -1; SMILES CCCCC/C=C\C/C=C\C/C=C\C/C=C\CCCC(=O)[O-]
- H(+) [hydron]: CHEBI:15378; formula H, charge 1; SMILES [H+]
Reaction SMILES (left to right): CCCCC/C=C\C/C=C\C/C=C\C/C=C\CCCC(=O)OCC(COC(=O)CCC/C=C\C/C=C\C/C=C\C/C=C\CCCCC)OC(=O)CCC/C=C\C/C=C\C/C=C\C/C=C\CCCCC.[H]O[H]>>CCCCC/C=C\C/C=C\C/C=C\C/C=C\CCCC(=O)OCC(CO)OC(=O)CCC/C=C\C/C=C\C/C=C\C/C=C\CCCCC.CCCCC/C=C\C/C=C\C/C=C\C/C=C\CCCC(=O)[O-].[H+]
Status: approved, chemically balanced.
Gene Ontology function: GO:0004806 triacylglycerol lipase activity
Specific form of: a triacylglycerol + H2O = a 1,2-diacylglycerol + a fatty acid + H(+) (RHEA:35667)

Enzymes curated in Swiss-Prot (3 proteins, 3 organisms):
- Mus musculus (Mouse): Daglb, Diacylglycerol lipase-beta (Q91WC9; physiological direction left-to-right; experimental; PMID:31991095)
- Homo sapiens (Human): DAGLB, Diacylglycerol lipase-beta (Q8NCG7; physiological direction left-to-right; by similarity)
- Rattus norvegicus (Rat): Daglb, Diacylglycerol lipase-beta (P0C1S9; physiological direction left-to-right; by similarity)

Literature: PMID:31991095
